Relations of Homo sapiens SMIM30 in Comparative Toxicogenomics Database, through Pathway Commons
This database curates links between chemicals and genes. Its gene-to-gene pairs are inferred by rule, often only because both genes are linked to the same chemical, so the cited papers may not show a direct effect.

SMIM30 has its expression controlled by INS [PMID 28628672].
SMIM30 has its state changed by AQP7 [PMID 11972053, 32406909]; AQP9 [PMID 11972053, 19341753, 32406909]; AS3MT [PMID 28537708, 32406909]; CTSL [PMID 23968587, 32406909]; GSTO1 [PMID 16930657, 32406909]; PNP [PMID 12928150, 19248796, 32406909]; SLCO1B1 [PMID 16479312, 32406909].
SMIM30 is affected by 3-isobutyl-1-methyl-7H-xanthine [PMID 28628672]; N,N-diethyl-m-toluamide [PMID 28991164]; N-methyl-4-phenylpyridinium [PMID 24810058]; aflatoxin B1 [PMID 27153756]; aristolochic acid A [PMID 33212167]; arsenite(3-) [PMID 32406909]; bisphenol F [PMID 28628672]; chloropicrin [PMID 26352163, 28476498]; cisplatin [PMID 27594783]; dexamethasone [PMID 28628672]; dicrotophos [PMID 28302478]; doxorubicin [PMID 29803840]; fipronil [PMID 28991164]; indometacin [PMID 28628672]; perfluorooctane-1-sulfonic acid [PMID 27153767]; temozolomide [PMID 31758290]; testosterone [PMID 33359661]; valproic acid [PMID 29154799, 37505509]; vorinostat [PMID 27188386].
SMIM30 is in a complex with G3BP1.